Enteric nervous system development enabled by tfap2b Drer
GO-CAM causal activity model. Organism: Danio rerio.

Activities:
1. activity of tfap2b [mutant phenotype: PMID 35874825]
   is causally upstream of or within enteric nervous system development [mutant phenotype: PMID 35874825]

2. activity of tfap2b [mutant phenotype: PMID 35874825]
   is causally upstream of or within intestinal motility [mutant phenotype: PMID 35874825]

3. activity of tfap2b [mutant phenotype: PMID 35874825]
   is causally upstream of or within peristalsis [mutant phenotype: PMID 35874825]
Other statements:
- enteric nervous system development
- intestinal motility
- molecular_function
- peristalsis
- tfap2b

Gene products: tfap2b